RHO GTPases activate CIT

Organism: Homo sapiens
Source: Reactome R-HSA-5625900

Citron kinase (CIT) or citron RHO-interacting kinase (CRIK) shares similarities with ROCK kinases. Like ROCK, it consists of a serine/threonine kinase domain, a coiled-coil region, a RHO-binding domain, a cysteine rich region and a plekstrin homology (PH) domain, but additionally features a proline-rich region and a PDZ-binding domain. A shorter splicing isoform of CIT, citron-N, is specifically expressed in the nervous system and lacks the kinase domain. Citron-N is a component of the post-synaptic density, where it binds to the PDZ domains of the scaffolding protein PDS-95/SAP90 (Zhang et al. 2006).
While the binding of CIT to RHO GTPases RHOA, RHOB, RHOC and RAC1 is well established (Madaule et al. 1995), the mechanism of CIT activation by GTP-bound RHO GTPases has not been elucidated. There are indications that CIT may be activated through autophosphorylation in the presence of active forms of RHO GTPases (Di Cunto et al. 1998). CIT appears to phosphorylate the myosin regulatory light chain (MRLC), the only substrate identified to date, on the same residues that are phosphorylated by ROCKs, but it has not been established yet how this relates to activation by RHO GTPases (Yamashiro et al. 2003). CIT and RHOA are implicated to act together in Golgi apparatus organization through regulation of the actin cytoskeleton (Camera et al. 2003). CIT is also involved in the regulation of cytokinesis through its interaction with KIF14 (Gruneberg et al. 2006, Bassi et al. 2013, Watanabe et al. 2013) and p27(Kip1) (Serres et al. 2012).
References, PMID: 8543060, 23444367, 9792683, 14595335, 22293177, 16431929, 12802051, 23716662, 16202622

Part of: RHO GTPase Effectors

Steps, following the curated links (steps without a link are placed after those that make their inputs):

Reaction 1: CIT binds CDKN1B
Inputs: CIT dimer + CDKN1B
Outputs: CIT:CDKN1B
Takes place in: cytosol
The tumor suppressor CDKN1B (p27Kip1) binds CIT (citron kinase) and prevents its association with RHO GTPases. CDKN1B and CIT colocalize at the contractile ring and mid-body of dividing cells and it is thought that CDKN1B controls cytokinesis by regulating CIT activation (Serres et al. 2012).
Where:
  CIT dimer = complex of 2 CIT
  CIT:CDKN1B = complex of CIT dimer, CDKN1B
References, PMID: 22293177

Reaction 2: CIT (citron kinase) binds activated RHOA, RHOB, RHOC and RAC1
Inputs: CIT dimer [cytosol] + RHOA,RHOB,RHOC,RAC1:GTP [plasma membrane]
Outputs: RHOA,RHOB,RHOC,RAC1:GTP:CIT [plasma membrane]
Inhibited by: CIT:CDKN1B [cytosol] (active unit: CDKN1B)
Citron kinase CIT was identified as a RHO GTPase effector in a yeast two hybrid screen, where it was shown, using mouse proteins, that CIT strongly binds GTP-bound RHOA, RHOB, RHOC and RAC1, but not CDC42. CIT possesses a centrally located Rho/Rac binding domain, while the kinase domain is located at the N-terminus. CIT is likely a homodimer that is activated by a conformational change upon RHO/RAC1 binding (Madaule et al. 1995).
Where:
  RHOA,RHOB,RHOC,RAC1:GTP = any of RHOA:GTP, RHOB:GTP, RHOC:GTP, RAC1:GTP
  RHOA:GTP = complex of GTP, RhoA
  RHOB:GTP = complex of RhoB, GTP
  RHOC:GTP = complex of GTP, RhoC
  RAC1:GTP = complex of GTP, RAC1
  RHOA,RHOB,RHOC,RAC1:GTP:CIT = complex of CIT dimer, RHOA,RHOB,RHOC,RAC1:GTP
References, PMID: 8543060
Follows, from another pathway: Activation of RAC1 by the PXN:CRK complex (in PTK6 Regulates RHO GTPases, RAS GTPase and MAP kinases)
Next: step 3, step 4

Reaction 3: Activated CIT phosphorylates MRLCs
Inputs: Smooth muscle/non-muscle myosin II + 2 ATP
Outputs: p-T19,S20-MRLC-smooth muscle/non-muscle myosin II + 2 ADP
Takes place in: cytosol
Catalyst: RHOA,RHOB,RHOC,RAC1:GTP:CIT [plasma membrane], protein serine/threonine kinase activity (active unit: CIT dimer) (EC 2.7.11.-)
Inhibited by: Myosin phosphatase
Activated CIT phosphorylates MRLCs (mysoin regulatory light chains) at threonine T19 and serine S20 (also labeled in the literature as T18 and S19), and can restore stress fibre assembly when ROCKs are inhibited, although ROCKs play the dominant role in stress fiber formation-related phosphorylation of MRLCs. CIT-mediated phosphorylation of MRLCs may be important during cytokinesis. Unlike ROCKs, CIT does not phosphorylate the myosin binding subunit of the myosin phosphatase complex (Yamashiro et al. 2003).
Where:
  Smooth muscle/non-muscle myosin II = complex of 2 Smooth muscle/non-muscle myosin 2 regulatory light chains, 2 MYL6, 2 Smooth muscle/non-muscle myosin 2 heavy chains
  Smooth muscle/non-muscle myosin 2 regulatory light chains = any of MYL9, MYL12B
  Smooth muscle/non-muscle myosin 2 heavy chains = any of MYH10, MYH14, MYH9, MYH11
  p-T19,S20-MRLC-smooth muscle/non-muscle myosin II = complex of 2 MYL6, 2 Smooth muscle/non-muscle myosin 2 heavy chains, 2 Phosphorylated smooth muscle/non-muscle myosin 2 regulatory light chains
  Phosphorylated smooth muscle/non-muscle myosin 2 regulatory light chains = any of p-T19,S20-MYL12B, p-MYL9
  p-T19,S20-MYL12B: with O-phospho-L-serine at 20, O-phospho-L-threonine at 19
  p-MYL9: with O-phospho-L-serine at 20, O-phospho-L-threonine at 19
  Myosin phosphatase = complex of PPP1R12B, PPP1CB, PPP1R12A
References, PMID: 12802051
Leads on, in another pathway, to: Myosin phosphatase dephosphorylates myosin regulatory light chain (in RHO GTPases Activate ROCKs)

Reaction 4: Activated CIT binds KIF14 and PRC1
Inputs: PRC1 [cytosol] + KIF14 [cytosol] + RHOA,RHOB,RHOC,RAC1:GTP:CIT [plasma membrane]
Outputs: RHOA,RHOB,RHOC,RAC1:GTP:CIT:KIF14:PRC1 [plasma membrane]
Activated citron kinase (CIT) binds KIF14 and PRC1 at the central spindle and mid-body and this evolutionarily conserved interaction is necessary for the formation of the cleavage furrow and completion of cytokinesis. The C-terminal part of the CIT coiled-coil domain binds RHO GTPase while the N-terminal part of the CIT coiled coil domain binds KIF14 (Gruneberg et al. 2006, Watanabe et al. 2013, Bassi et al. 2013).
Where:
  RHOA,RHOB,RHOC,RAC1:GTP:CIT:KIF14:PRC1 = complex of PRC1, KIF14, RHOA,RHOB,RHOC,RAC1:GTP:CIT
References, PMID: 23444367, 16431929, 23716662

Reaction 5: CIT-3 binds activated RHOA, RHOB, RHOC and RAC1
Inputs: RHOA,RHOB,RHOC,RAC1:GTP [plasma membrane] + CIT-3 dimer [cytosol]
Outputs: RHOA,RHOB,RHOC,RAC1:GTP:CIT-3 [plasma membrane]
The neuronally expressed CIT isoform, CIT-3 (CIT-N), lacks the kinase domain but retains the RHO GTPase binding domain (Di Cunto et al. 1998) and can bind to activated GTP-bound RHOA, RHOB, RHOC and RAC1.
Where:
  CIT-3 dimer = complex of 2 CIT-3
  RHOA,RHOB,RHOC,RAC1:GTP:CIT-3 = complex of RHOA,RHOB,RHOC,RAC1:GTP, CIT-3 dimer
References, PMID: 9792683
Follows, from another pathway: Activation of RAC1 by the PXN:CRK complex (in PTK6 Regulates RHO GTPases, RAS GTPase and MAP kinases)
Next: step 6

Reaction 6: CIT-3 binds DLG4
Inputs: RHOA,RHOB,RHOC,RAC1:GTP:CIT-3 + DLG4
Outputs: RHOA,RHOB,RHOC,RAC1:GTP:CIT-3:DLG4
Takes place in: plasma membrane
CIT-3 (CIT-N, citron-N or citron) is a splicing isoform of CIT that lacks the N-terminal kinase domain. CIT-3 is specifically expressed in the brain, where it participates in the formation of postsynaptic densities at glutamatergic synapses by binding to the postsynaptic density protein PSD-95 (DLG4). Binding of CIT-3 to DLG4 is RHO GTPase-dependent. DLG4 may simultaneously bind CIT-3 and NMDA-type glutamate receptors (Zhang et al. 1999, Furuyashiki et al. 1999, Zhang and Benson 2006).
Where:
  RHOA,RHOB,RHOC,RAC1:GTP:CIT-3:DLG4 = complex of RHOA,RHOB,RHOC,RAC1:GTP:CIT-3, DLG4
References, PMID: 9870943, 9870942, 16202622

Genes (19): CDKN1B, CIT, DLG4, KIF14, MYH10, MYH11, MYH14, MYH9, MYL12B, MYL6, MYL9, PPP1CB, PPP1R12A, PPP1R12B, PRC1, RAC1, RHOA, RHOB, RHOC